Glucuronosyletoposide
KEGG compound C11245
Also called: Etoposide glucuronide

Properties
Formula: C35H39O19
Exact mass: 763.2086
Mol weight: 763.67

Pathways
Bile secretion (map04976)

Cross-references
CAS: 100007-55-4
PubChem: 13423
ChEBI: 5427
J-GLOBAL: J2.773.498G
